Esrra: innate immunity interactions
Curated in InnateDB. Organism: Mus musculus.

Rb1cc1 interacts with Esrra (physical association; Rb1cc1 dna). chromatin immunoprecipitation assay, skeletal muscle myoblast, myoblast cell line, PMID 18039682